Automatic matches of the figure's words to Homo sapiens gene names (unchecked): BAX, G6PD, MAF

Caption: Red arrows represent the increased metabolites in MCAO rats and blue arrows represent the decreased metabolites in MCAO rats, as measured by 1H NMR. ABC combination treatment greatly increased cellular antioxidants to scavenge over-generated ROS during I/R.
Paper: The components of Huang-Lian-Jie-Du-Decoction act synergistically to exert protective effects in a rat ischemic stroke model. Qian Zhang, et al. Oncotarget. 2016 Dec 6;7(49):80872-80887. PMC5348361, F9
Pathway figure: Components of Huang-Lian-Jie-Du-Decoction act synergistically to exert protective effects in a rat ischemic stroke model
